Text mining of the figure suggests these Homo sapiens genes: TRIM54, PEBP1, PAEP, CAVIN4

Caption: Peptidoglycan synthesis pathway of S. aureus. The PGN synthesis of S. aureus starts with glucosamine-6-phosphate (GlcN6P) as the central metabolite controlling cell wall synthesis and glycolysis. The aminotransferase GlmS converts fructose-6- phosphate (F6P) into GlcN6P using glutamine as a nitrogen source. GlcN6P is processed to N-acetylglucosamine (UDP-GlcNAc) by the activity of the phosphoglucosamine mutase GlmM and the uridyltransferase GlmU. The conversion of UDP-GlcNAc to N-acetylmuramic acid (UDP-MurNAc) is catalyzed by MurA and MurB. Mur ligases (MurC-F) sequentially add the amino acids L-Ala, D-Glu, and L-Lys and the dipeptide D-Ala-D-Ala to UDP-MurNAc, yielding Park’s nucleotide (UDP-MurNAc-L-Ala-D-Glu-L-Lys-D-Ala-D-Ala). This soluble PGN precursor is then linked to the lipid carrier undecaprenyl-diphosphate via the membrane translocase MraY, producing membrane-bound lipid I. The membrane glycosyltransferase MurG links UDP-GlcNAc to the lipid I molecule, yielding lipid II (undecaprenyl-diphosphate-GlcNAc-MurNAc-pentapeptide). In S. aureus, lipid II is further modified by the addition of five glycine residues catalyzed by the FemX/A/B proteins. These non-ribosomal peptidyl-transferases use glycyl-tRNAs to sequentially add five glycine’s to the PGN-lysyl side chain of lipid II. FemX, adds the first glycyl unit, FemA, the second and third unit, and FemB, adds the fourth and fifth glycyl unit to complete the pentaglycine-bridge. After specific modifications such as deamination of D-Glu of the stem peptide by MurT/GatD,, the pentaglycine-lipid II unit is translocated from the inner side to the outer side of the membrane. As the final stage of PGN synthesis, penicillin binding proteins (Pbp) incorporate extracellular lipid II into the growing PGN sacculus through transglycosylation and transpeptidation.
Paper: The serine/threonine kinase Stk and the phosphatase Stp regulate cell wall synthesis in Staphylococcus aureus. Marcel Jarick, et al. Sci Rep. 2018;8:13693. PMC6135852, F1
Pathway figure: Peptidoglycan synthesis pathway of S
